An enzyme class
Reactions measured:
- H2O + N-(3-Oxobutanoyl)-L-homoserine lactone <-> N-(3-Oxobutanoyl)-L-homoserine
- H2O + N-(3-Oxohexanoyl)-L-homoserine lactone <-> N-(3-Oxohexanoyl)-L-homoserine
- H2O + N-(3-Oxooctanoyl)homoserine lactone <-> N-(3-Oxooctanoyl)-L-homoserine
- H2O + N-(3-Oxodecanoyl)-L-homoserine lactone <-> N-(3-Oxodecanoyl)-L-homoserine
- H2O + N-Butyryl-L-homoserine lactone <-> N-Butyryl-L-homoserine
- H2O + N-Hexanoyl-L-homoserine lactone <-> N-Hexanoyl-L-homoserine
- H2O + N-(3-Hydroxybutanoyl)-L-homoserine lactone <-> N-(3-Hydroxybutanoyl)-L-homoserine
- H2O + N-Octanoyl-L-homoserine lactone <-> N-Octanoyl-L-homoserine
- H2O + N-Hexanoyl-DL-homocysteine thiolactone <-> 2-Hexanamido-4-hydroxybutanethioic S-acid
- H2O + gamma-Butyrolactone <-> 4-Hydroxybutanoate
- H2O + N-Pentanoyl-L-homoserine lactone <-> N-Pentanoyl-L-homoserine
- H2O + N-Decanoyl-L-homoserine lactone <-> N-Decanoyl-L-homoserine
- H2O + N-(tert-Butyloxycarbonyl)-DL-homoserine lactone <-> N-(tert-Butyloxycarbonyl)-DL-homoserine
- H2O + N-Benzyloxycarbonyl-L-homoserine lactone <-> N-Benzyloxycarbonyl-L-homoserine

EC 3.1.1.81, quorum-quenching N-acyl-homoserine lactonase (SABIO-RK enzyme)
Other names: N-acyl-L-homoserine-lactone lactonohydrolase; acyl homoserine degrading enzyme; acyl-homoserine lactone acylase; AHL lactonase; AHL-degrading enzyme; AHL-inactivating enzyme; AHLase; AhlD; AhlK; AiiA; AiiA lactonase; AiiA-like protein; AiiB; AiiC; AttM; delactonase; lactonase-like enzyme; N-acyl homoserine lactonase; N-acyl homoserine lactone hydrolase; N-acyl-homoserine lactone lactonase; N-acyl-L-homoserine lactone hydrolase; quorum-quenching lactonase; quorum-quenching N-acyl homoserine lactone hydrolase
Class: Hydrolases > Acting on ester bonds > Carboxylic ester hydrolases